Candidate Homo sapiens genes, from OCR of the figure and alias matching: AN, CHIA

Caption: Plastid proteins are arranged by major metabolic pathway or biological process, with each protein shown as rosettes. Each rosette (described in the legend) relates to the homologs of a specific nucleus-encoded and plastid-targeted protein, with each circle within each rosette corresponding to a different species, and different colors corresponding to different evolutionary affiliations. Proteins of plastid-late (haptophyte) origin, such as are concentrated in photosystem and ribosomal processes, are colored red; and proteins of plastid-early (dinoflagellate) origin, such as are concentrated in carbon and amino acid metabolism are colored blue. Additional phylogenetic origins are denoted by further examples in the legend, e.g., LGT shown in orange, green, and brown. Proteins encoded in plastid genomes (red with black border) are provided for the incomplete genome assembly for Karlodinium micrum, and partial plastid transcriptomes are identified for Karenia mikimotoi and Karenia brevis. In certain cases (shown as rosettes with multiple colors), homologs from different species have different evolutionary origins, e.g., Karenia possessing plastid-late and Karlodinium/Takayama plastid-early. A detailed breakdown of the individual sequences with their predicted origins used for this reconstruction are available in Dataset , and an alternative graphic, including the RSD, is available as Appendix Fig. .
Paper: New plastids, old proteins: repeated endosymbiotic acquisitions in kareniacean dinoflagellates. Anna MG Novák Vanclová, et al. EMBO Rep. 2024 Apr;25(4):1859-1885. PMC11014865, F3
Pathway figure: Reconstruction of major metabolic pathways of plastids of the seven kareniaceans, adapted from KEGG (Kanehisa and Goto, )
